Organism: Homo sapiens

Regulation collected from pathway and interaction resources:
- Binding partners, no direction known: SKP1 [HINT, HPRD, Lit-BM-17, SPIKE; PMID 10531035, 23503662, 33961781, 24085301]

Intercellular roles and location: intracellular

Target: FBXL3
Identifier: Q9UKT7
Protein name: F-box/LRR-repeat protein 3